# Rbp1
Organism: Mus musculus
Protein name: Retinol-binding protein 1

Ligands in cell-cell communication lists:
1. Vitamin A: listed by MEBOCOST; metabolite transporter